MNXR168137: reaction in the MetaNetX namespace

Reaction: AH2 (MNXM1105763) + estrone (MNXM734122) = A (MNXM35) + 17beta-estradiol (MNXM733896)
Not balanced or not checked.
Compounds:
- AH2 (MNXM1105763; chebi:17499), H4*, charge 0, SMILES [H][*]([H])([H])[H]
- estrone (MNXM734122; chebi:17263), C18H22O2, charge 0, SMILES C[C@]12CC[C@@H]3C4=C(C=C(O)C=C4)CC[C@H]3[C@@H]1CCC2=O
- A (MNXM35; chebi:13193), H4*, charge 0, SMILES [H][*]([H])([H])[H]
- 17beta-estradiol (MNXM733896; chebi:16469), C18H24O2, charge 0, SMILES C[C@]12CC[C@@H]3C4=CC=C(O)C=C4CC[C@H]3[C@@H]1CC[C@@H]2O

The same reaction in each source database:
- Rhea 42228: 17beta-estradiol + A = estrone + AH2
